HSD3B2
Type: protein
Organism: Homo sapiens
Identifier: P26439
Protein name: 3 beta-hydroxysteroid dehydrogenase/Delta 5-->4-isomerase type 2

Curated causal relations that act on it:
1. FOS (Protein c-Fos) increases the expression of HSD3B2 by transcriptional regulation.
  Evidence (PMID 19022561; Homo sapiens): We found that both SF1 and LRH1 can transcriptionally cooperate with the AP-1 family members c-JUN and c-FOS, known to be associated with enhanced proliferation of endometrial carcinoma cells, to further enhance activation of the STAR, HSD3B2, and CYP19A1 PII promoters.
2. JUN (Transcription factor Jun) increases the expression of HSD3B2 by transcriptional regulation (indirect).
  Evidence (PMID 19022561; Homo sapiens, endometrial cancer cell line): We found that both SF1 and LRH1 can transcriptionally cooperate with the AP-1 family members c-JUN and c-FOS, known to be associated with enhanced proliferation of endometrial carcinoma cells, to further enhance activation of the STAR, HSD3B2, and CYP19A1 PII promoters.
3. NR4A1 (Nuclear receptor subfamily 4immunitygroup A member 1) increases the expression of HSD3B2 by transcriptional regulation (indirect).
  Evidence (PMID 15666793; Homo sapiens, adrenal glomerulosa cell): Herein we discuss the evidence that suggests a role for NURR1 (NR4A2) in the expression of CYP11B2 in the glomerulosa as well as in the dysregulation of CYP11B2 gene expression as is seen in aldosterone-producing adenoma (APA), a major cause of endocrine hypertension. NURR1 appears to be important for CYP11B2 transcription and is found at higher levels in glomerulosa and in APA.
4. NR5A1 (Steroidogenic factor 1) increases the expression of HSD3B2 by transcriptional regulation (indirect).
  Evidence (PMID 19022561; Homo sapiens, endometrial cancer cell line): We found that both SF1 and LRH1 can transcriptionally cooperate with the AP-1 family members c-JUN and c-FOS, known to be associated with enhanced proliferation of endometrial carcinoma cells, to further enhance activation of the STAR, HSD3B2, and CYP19A1 PII promoters.
5. NR5A2 (Nuclear receptor subfamily 5 group A member 2) increases the expression of HSD3B2 by transcriptional regulation (indirect).
  Evidence (PMID 19022561; Homo sapiens, endometrial cancer cell line): We found that both SF1 and LRH1 can transcriptionally cooperate with the AP-1 family members c-JUN and c-FOS, known to be associated with enhanced proliferation of endometrial carcinoma cells, to further enhance activation of the STAR, HSD3B2, and CYP19A1 PII promoters.
6. STAT6 (Signal transducer and activator of transcription 6) increases the expression of HSD3B2 by transcriptional regulation (indirect).
  Evidence (PMID 15632317; Homo sapiens): IL-4 induces HSD3B1 gene expression, along with IL-13, through STAT 6 activation.
7. YY1 (Transcriptional repressor protein YY1) increases the expression of HSD3B2 by transcriptional regulation (indirect).
  Evidence (PMID 15291746; Homo sapiens): These results designate YY1 as the factor responsible for the intron 1-mediated boost of the HSD3B2 gene basal promoter activity.